A KEGG ortholog group

## Pathways
* Rap1 signaling pathway (map04015)
* Endocytosis (map04144)
* Hippo signaling pathway (map04390)
* Hippo signaling pathway - fly (map04391)
* IgSF CAM signaling (map04517)
* Tight junction (map04530)
* Platelet activation (map04611)
* Insulin signaling pathway (map04910)
* Human papillomavirus infection (map05165)

## Functional classification
* KEGG Orthology (KO) > Brite Hierarchies > Protein families: metabolism > Protein kinases
* Enzymes > 2. Transferases > 2.7  Transferring phosphorus-containing groups > 2.7.11  Protein-serine/threonine kinases > 2.7.11.13  protein kinase C
* Protein kinases > Serine/threonine kinases: AGC group > PKC family [OT]

This ortholog is atypical protein kinase C iota type.
KEGG ortholog K06069
Symbol: PRKCI
EC: 2.7.11.13

## Genes in model organisms
* Homo sapiens (human): PRKCI, PRKCZ
* Mus musculus (house mouse): Prkci
* Drosophila melanogaster (fruit fly): aPKC
* Caenorhabditis elegans (nematode): pkc-3
* Rattus norvegicus (rat): Prkci
* Danio rerio (zebrafish): prkci

## Cross-references
* GO: 0004697

## References
* Selbie LA et al. Molecular cloning and characterization of PKC iota, an atypical isoform of protein kinase C derived from insulin-secreting cells. J Biol Chem 268:24296-302 (1993) PMID:8226978
